WDR34: innate immunity interactions
Curated in InnateDB. Organism: Homo sapiens.

TRAF6 interacts with WDR34 (physical association). coimmunoprecipitation, epithelial cell, kidney cell line, PMID 19521662; anti tag coimmunoprecipitation, epithelial cell, kidney cell line, PMID 19521662; two hybrid, PMID 19521662; affinity chromatography technology, PMID 19521662
WDR34 interacts with MAP3K7 (physical association). coimmunoprecipitation, epithelial cell, kidney cell line, PMID 19521662; anti tag coimmunoprecipitation, epithelial cell, kidney cell line, PMID 19521662; two hybrid, PMID 19521662; affinity chromatography technology, PMID 19521662
WDR34 interacts with TAB2 (physical association). coimmunoprecipitation, epithelial cell, kidney cell line, PMID 19521662; anti tag coimmunoprecipitation, epithelial cell, kidney cell line, PMID 19521662; two hybrid, PMID 19521662; affinity chromatography technology, PMID 19521662
WDR34 interacts with TAB3 (physical association). anti tag coimmunoprecipitation, epithelial cell, kidney cell line, PMID 19521662; two hybrid, PMID 19521662; affinity chromatography technology, PMID 19521662